Relations of Homo sapiens FGF14 in PhosphoSitePlus, through Pathway Commons

FGF14 has its phosphorylation controlled by CSNK2A1 [PMID 26917740].